Regulon: BH0651 regulon
Organism: Bacillus halodurans C-125
Source: RegPrecise 3
Regulator type: Transcription factor
Size: 3 genes in 1 operons
Method: comparative genomics reconstruction; positions are relative to the first gene's start codon
Biological process: Multidrug resistance; Multidrug efflux
Regulator family: GntR/Others
Regulator locus tag: BH0651
Regulog: BH0651 - Bacillales

Regulated operons:
Operon BH0651-BH0652-BH0653
  Site: TGTATATAATGTATATATAGTATATATACATTATATAAA at -157 (score 8.7)
  BH0651: Transcriptional regulator, GntR family
  BH0652: ABC-type multidrug transport system, ATPase component
  BH0653: ABC-type multidrug transport system, permease component
